Relations of Homo sapiens EIF4EBP1 in INOH, through Pathway Commons
The pairs below are inferred automatically from reactions and complexes. Any citations are for those, not for the pair itself. Where INOH names a whole class, such as kinases, every member is listed, tested or not.

EIF4EBP1 has its phosphorylation controlled by MTOR [PMID 9204908, 9465032, 10364159, 10872469, 10942774, 11297505 and 218 more].
EIF4EBP1 has its state changed by MTOR [PMID 9204908, 9465032, 10364159, 10872469, 10942774, 11297505 and 218 more].